Prox1 (prospero homeobox 1)
Mus musculus, TRRUST v2

Content: regulatory links found by sentence-based text mining and checked by hand

Activated targets (3):
- Ccne1 (cyclin E1): PMID 21040746
- Flt4 (FMS-like tyrosine kinase 4): PMID 19901262, 21807940
- Olig2 (oligodendrocyte transcription factor 2): PMID 25411508

Repressed targets (7):
- Crygd (crystallin, gamma D): PMID 11139622
- Cyp7a1 (cytochrome P450, family 7, subfamily a, polypeptide 1): PMID 23626788
- Esrra (estrogen related receptor, alpha): PMID 20194433
- Ifng (interferon gamma): PMID 19160541
- Nkx2-5 (NK2 homeobox 5): PMID 22647876
- Rgs4 (regulator of G-protein signaling 4): PMID 22942256
- Twist1 (twist basic helix-loop-helix transcription factor 1): PMID 23291986

Targets, direction not stated (4):
- Pdpn (podoplanin): PMID 24944097
- Gfi1 (growth factor independent 1 transcription repressor): PMID 18652815
- Notch1 (notch 1): PMID 21203589
- Calcrl (calcitonin receptor-like): PMID 18097475
